neo-gambogic acid
Homo sapiens, Comparative Toxicogenomics Database, MeSH C045863

Neo-gambogic acid results in increased expression of protein:
- BAX, CASP3, CASP9, TP53 (PMID 37302459)

Neo-gambogic acid results in decreased expression of protein:
- BCL2, GPX4, SLC7A11 (PMID 37302459)

Effects on cell and tissue processes:
- neo-gambogic acid results in decreased cell redox homeostasis, in Bone and Bones, Cell Line, Tumor (PMID 37302459)
- neo-gambogic acid results in increased iron import into cell, in Bone and Bones, Cell Line, Tumor (PMID 37302459)
- neo-gambogic acid results in increased negative regulation of cell migration, in Bone and Bones, Cell Line, Tumor (PMID 37302459)
- neo-gambogic acid results in increased negative regulation of cell population proliferation, in Bone and Bones, Cell Line, Tumor (PMID 37302459)
- neo-gambogic acid results in increased negative regulation of mitochondrial membrane potential, in Bone and Bones, Cell Line, Tumor (PMID 37302459)
- neo-gambogic acid results in increased positive regulation of apoptotic process, in Bone and Bones, Cell Line, Tumor (PMID 37302459)
- neo-gambogic acid results in increased positive regulation of ferroptosis, in Bone and Bones, Cell Line, Tumor (PMID 37302459)
- neo-gambogic acid results in increased positive regulation of lipid catabolic process, in Bone and Bones, Cell Line, Tumor (PMID 37302459)
- neo-gambogic acid results in increased positive regulation of reactive oxygen species biosynthetic process, in Bone and Bones, Cell Line, Tumor (PMID 37302459)
